TAAR8 (Homo sapiens): relations recorded in Comparative Toxicogenomics Database
Pathway Commons computed the links between genes from records about chemicals. Many just mean that two genes share a chemical or a treatment in the cited papers.

TAAR8 is affected by 2-palmitoylglycerol [PMID 37199045]; CGP 52608 [PMID 28238834]; Resveratrol [PMID 23557933]; benzo[a]pyrene [PMID 27901495].
TAAR8 is in a complex with RORA.